Relations of Homo sapiens acetyl-CoA(4-) in Recon X, through Pathway Commons
Pathway Commons derived these pairs by rule from the database's reactions. Any PMIDs belong to those reactions, and may not test the pair.

acetyl-CoA(4-) is produced from (15Z)-tetracosenoyl-CoA [PMID 20626744]; (2-trans,6-cis)-dodeca-2,6-dienoyl-CoA [PMID 20195903, 20490924, 20558530]; (3S)-3-hydroxy-3-methylglutaryl-CoA [PMID 1358203, 7893153, 8440722, 11087424, 11108725, 11111079 and 1 more]; (3S)-citramalyl-CoA(5-) [PMID 13783048]; (4Z,7Z,10Z,13Z,16Z)-docosapentaenoyl-CoA; (4Z,7Z,10Z,13Z,16Z,19Z)-docosahexaenoyl-CoA [PMID 2565344, 3035565]; (5Z,8Z,11Z,14Z,17Z)-icosapentaenoyl-CoA; (6Z,9Z,12Z,15Z)-octadecatetraenoyl-CoA [PMID 20195903, 20490924, 20558530]; (6Z,9Z,12Z,15Z,18Z)-tetracosapentaenoyl-CoA; (6Z,9Z,12Z,15Z,18Z,21Z)-tetracosahexaenoyl-CoA; (9Z,12Z,15Z,18Z)-tetracosatetraenoyl-CoA; (9Z,12Z,15Z,18Z,21Z)-Tetracosaheptaenoyl-CoA; (E)-hexadec-2-enoyl-CoA(4-); 1-alkyl-2-acetyl-sn-glycerol 3-phosphate(2-); 2-methylacetoacetyl-CoA(4-) [PMID 676035]; 3-oxodecanoyl-CoA [PMID 1121274, 1550553, 1679347, 3194209, 6378901, 8241273]; 3-oxohexacosanoyl-CoA [PMID 1679347]; 3-oxohexanoyl-CoA [PMID 1121274, 1550553, 1679347, 1735445, 1979337, 2048733 and 4 more]; 3-oxolauroyl-CoA [PMID 1121274, 1550553, 1679347, 3194209, 6378901, 8241273]; 3-oxooctadecanoyl-CoA [PMID 1679347]; 3-oxooctanoyl-CoA [PMID 1121274, 1550553, 1679347, 3194209, 6378901, 8241273]; 3-oxooleoyl-CoA; 3-oxopalmitoyl-CoA(4-) [PMID 1121274, 1679347, 3194209, 6378901, 8241273, 10706581]; 3-oxopropanoate [PMID 1527093, 6418146, 10947204]; 3-oxotetradecanoyl-CoA [PMID 1121274, 1550553, 1679347, 3194209, 6378901, 8241273].
acetyl-CoA(4-) is produced from 4-coumaroyl-CoA(4-) [PMID 11583838, 12232327]; 5'-acetylphosphoadenosine [PMID 238571, 2901103, 10843999, 14086739]; Acetylcarnosine [PMID 1127438, 9916263, 11390029]; FAD [PMID 2565344, 3035565, 9469587, 9714723, 11591435, 20195903 and 1 more]; L-2-amino-3-oxobutanoic acid [PMID 10712613]; N(1),N(12)-diacetylsperminium(2+); N(1)-acetylspermidinium(2+) [PMID 10978316]; N(1)-acetylsperminium(3+) [PMID 10978316]; N(8)-acetylspermidinium(2+); N-acetyl-L-alanine [PMID 12459178, 12594532]; N-acetyl-L-cysteine [PMID 7126172, 8898873]; N-acetyl-L-methionine [PMID 12459178, 12594532]; O-acetyl-L-carnitine [PMID 3759988, 7829107, 11257506]; S(6)-acetyldihydrolipoamide [PMID 12108679, 14741190]; acetate [PMID 4326157, 10843999, 11150295, 12623130, 16788062, 17762044]; acetoacetyl-CoA(4-) [PMID 3709573]; acetylcholine [PMID 10861222]; adipoyl-CoA [PMID 9827430, 15060085]; all-cis-icosa-8,11,14-trienoyl-CoA; alpha-linolenoyl-CoA [PMID 20195903, 20490924]; arachidonoyl-CoA(4-) [PMID 2565344, 3035565]; butyryl-CoA(4-) [PMID 20195903, 20490924]; citrate(3-) [PMID 2295639]; coenzyme A(4-) [PMID 238571, 676035, 1121274, 1127438, 1358203, 1371749 and 117 more]; decanoyl-CoA(4-) [PMID 11411544, 20195903, 20490924].
acetyl-CoA(4-) is produced from gamma-linolenoyl-CoA(4-) [PMID 20195903, 20490924]; hexacosanoyl-CoA; icosanoyl-CoA; lauroyl-CoA(4-) [PMID 11411544, 20195903, 20490924]; malonyl-CoA(5-) [PMID 10455107, 12123667, 12955715]; mesaconyl-CoA [PMID 13783048]; myristoyl-CoA(4-) [PMID 2565344, 11411544, 20195903, 20490924]; nonanoyl-CoA; octanoyl-CoA(4-) [PMID 2565344, 3035565, 11411544, 20195903, 20490924]; palmitoyl-CoA(4-) [PMID 2565344, 3035565, 7876265, 11411544, 20195903, 20490924]; pentanoyl-CoA; pristanoyl-CoA [PMID 1679347, 7487879, 8188243, 11591435, 12814641, 15599942]; pyruvate [PMID 12372595, 16436377]; stearoyl-CoA(4-) [PMID 2565344, 3035565]; tetracosanoyl-CoA; trans-2-octadecenoyl-CoA; trans-dec-2-enoyl-CoA [PMID 20558530]; trans-dec-2-enoyl-CoA(4-) [PMID 20195903, 20490924]; trans-dodec-2-enoyl-CoA(4-) [PMID 10709653, 11296696, 11330072, 16766224]; trans-hex-2-enoyl-CoA [PMID 20064629, 20195903, 20490924].
acetyl-CoA(4-) is used to produce (3S)-3-hydroxy-3-methylglutaryl-CoA [PMID 1358203, 7893153, 11087424, 11108725, 11479731]; 1-alkyl-2-acetyl-sn-glycerol 3-phosphate(2-); 2-acetyl-1-alkyl-sn-glycero-3-phosphocholine; 2-methylacetoacetyl-CoA(4-) [PMID 676035]; 3-oxodecanoyl-CoA [PMID 1121274, 1679347, 3194209, 6378901, 8241273]; 3-oxolauroyl-CoA [PMID 1121274, 1679347, 3194209, 6378901, 8241273]; 3-oxooleoyl-CoA; 9-O-Ac-alpha-Neu5Ac-(2->8)-alpha-Neu5Ac-(2->3)-beta-D-Gal-(1->4)-beta-D-Glc-(1<->1')-Cer; Acetylcarnosine [PMID 1127438, 9916263, 11390029]; L-2-amino-3-oxobutanoic acid [PMID 10712613]; N(1),N(12)-diacetylsperminium(2+); N(1)-acetylspermidinium(2+) [PMID 10978316]; N(1)-acetylsperminium(3+) [PMID 1985966, 10978316, 15784477]; N(8)-acetylspermidinium(2+); N-acetyl-D-glucosamine 6-phosphate(2-) [PMID 18675810]; N-acetyl-L-alanine [PMID 12459178, 12594532]; N-acetyl-L-aspartate(2-) [PMID 11279290]; N-acetyl-L-cysteine [PMID 7126172, 8898873]; N-acetyl-L-glutamate(2-) [PMID 12459178]; N-acetyl-L-methionine [PMID 12459178, 12594532]; N-acetylputrescinium [PMID 12803540]; N-acetylserotonin [PMID 8661026]; O-acetyl-L-carnitine [PMID 3759988, 7829107, 11257506]; acetate [PMID 34392, 6109001, 6151837, 7696329, 11322891, 12545200 and 2 more]; acetoacetyl-CoA(4-) [PMID 3709573, 7911016, 9380443, 11108725].
acetyl-CoA(4-) is used to produce acetylcholine [PMID 1339386, 10861222]; citrate(3-) [PMID 6824331, 9792662, 9809442, 9933076, 16006620, 25537779 and 2 more]; coenzyme A(4-) [PMID 34392, 676035, 1121274, 1127438, 1339386, 1358203 and 233 more]; hexadecanoic acid [PMID 2669958, 11756679, 12689621, 15507492]; malonyl-CoA(5-) [PMID 7732023, 9099716, 10677481, 16854592, 17223360, 18455495 and 5 more]; octanoyl-CoA(4-) [PMID 2669958, 11756679, 15507492].
acetyl-CoA(4-) reacts with (3Z,6Z)-dodecadienoyl-CoA [PMID 7923814, 9568246, 9920399, 10407780]; (R)-carnitine [PMID 3759988, 7829107, 11257506]; 1,4-butanediammonium [PMID 12803540]; 1-alkyl-sn-glycero-3-phosphocholine; 1-alkyl-sn-glycerol 3-phosphate(2-); D-glucosamine 6-phosphate; L-alanine [PMID 12459178, 12594532]; L-asparagine [PMID 12459178, 12594532]; L-aspartate(1-) [PMID 11279290, 19807691, 24155240, 27045997]; L-cystathionine [PMID 7126172]; L-cysteine [PMID 7126172, 8898873]; L-glutamate(1-) [PMID 12459178, 15050968]; L-methionine [PMID 12459178, 12594532]; N(1)-acetylspermidinium(2+); N(1)-acetylsperminium(3+); N-acetylneuraminyl-(2->8)-N-acetylneuraminyl-(2->8)-N-acetylneuraminyl-(2->3)-beta-D-galactosyl-(1->4)-beta-D-glucosyl-(1<->1')-N-acylsphingosine; Oxaloacetate [PMID 9933076, 16006620]; acetoacetyl-CoA(4-) [PMID 1358203, 7893153, 7913309, 11087424, 11108725, 11479731]; alpha-Neu5NAc-(2->8)-alpha-Neu5NAc-(2->3)-beta-D-Gal-(1->4)-beta-D-Glc-(1<->1')-Cer; carnosine [PMID 1127438, 9916263, 11390029]; choline [PMID 1339386, 10861222]; cis-dodec-3-enoyl-CoA(4-); decanoyl-CoA(4-) [PMID 1121274, 1679347, 3194209, 6378901, 8241273]; gamma-linolenoyl-CoA(4-) [PMID 7775433, 10407780]; glycine [PMID 10712613].
acetyl-CoA(4-) reacts with holo-[acyl-carrier protein] [PMID 11756679, 15507492]; hydrogencarbonate [PMID 7732023, 9099716, 10677481, 16854592, 17223360, 18455495 and 5 more]; isobutyryl-CoA(4-) [PMID 9469587, 9819701, 10407780]; leukotriene E4(1-) [PMID 9526099, 9755286, 9870464, 10833489]; malonyl-CoA(5-) [PMID 2669958, 11756679, 12689621, 15507492]; octanoyl-CoA(4-) [PMID 1121274, 1679347, 3194209, 6378901, 8241273]; palmitoleoyl-CoA(4-); propionyl-CoA(4-) [PMID 676035]; serotonin(1+) [PMID 8661026]; spermidine(3+) [PMID 1985966, 8360194, 10978316]; spermine(4+) [PMID 1985966, 10978316, 15784477].